Tbc1d4 (MGI:MGI:2429660)
Organism: Mus musculus
Type: Gene Ontology causal activity model

Annotated activities:
- Tbc1d4 acts causally upstream of or within cellular response to insulin stimulus [PMID 24349514]